Organism: Bartonella quintana str. Toulouse
Source: RegPrecise 3
Regulator type: Transcription factor
Regulation mode: repressor
Size: 11 genes in 3 operons
Method: comparative genomics reconstruction; positions are relative to the first gene's start codon

Regulated operons:
Operon sufB-sufC-sufD-sufS1-PF01883
  Site: GAATTAGAATTATTTTAAAAA at -148 (score 5.2)
  sufB (BQ05950): ABC transporter involved in Fe-S cluster assembly, permease protein
  sufC (BQ05960): ABC transporter involved in Fe-S cluster assembly, ATP-binding protein
  sufD (BQ05970): ABC transporter involved in Fe-S cluster assembly, permease protein
  sufS1 (BQ05980): Cysteine desulfurase (EC 2.8.1.7), SufS subfamily
  PF01883 (BQ05990): PaaD-like protein (DUF59) involved in Fe-S cluster assembly
Operon mbfA
  Site: ATCTTAGAATTATTCTAAAGT at -36 (score 6.1)
  mbfA (BQ11660): membrane-bound ferritin
Operon ccmA-ccmB-ccmC-ccmD-ccmG
  Site: TTTCTAGAACTATTCTAGATA at -98 (score 5.2)
  ccmA (BQ01080): heme ABC transporter, ATPase subunit
  ccmB (BQ01070): heme ABC transporter, permease subunit
  ccmC (BQ01060): Cytochrome c-type biogenesis protein, heme lyase
  ccmD (BQ01050): Cytochrome c-type biogenesis protein, interacts with CcmCE
  ccmG (BQ01040): Cytochrome c-type biogenesis protein, thiol:disulfide oxidoreductase

Regulon: Irr regulon
Biological process: Iron homeostasis
Effector: Heme
Regulator family: FUR
Regulator locus tag: BQ01230
Regulog: Irr - Rhizobiales
